glycine reductase
EC 1.21.4.2
Class: Oxidoreductases > Catalysing the reaction X-H + Y-H = X-Y > With a disulfide as acceptor
Systematic name: acetyl-phosphate ammonia:thioredoxin disulfide oxidoreductase (glycine-forming)

Reaction
- acetyl phosphate + NH3 + thioredoxin disulfide + H2O = glycine + phosphate + thioredoxin

Reactions in KEGG
- Acetyl phosphate + Ammonia + Thioredoxin disulfide + H2O <=> Glycine + Orthophosphate + Thioredoxin (R07226)

Substrates
- acetyl phosphate; NH3; thioredoxin disulfide; H2O

Products
- glycine; phosphate; thioredoxin

Comment
- The reaction is observed only in the direction of glycine reduction. The enzyme from Eubacterium acidaminophilum consists of subunits A, B and C. Subunit B contains selenocysteine and a pyruvoyl group, and is responsible for glycine binding and ammonia release. Subunit A, which also contains selenocysteine, is reduced by thioredoxin, and is needed to convert the carboxymethyl group into a ketene equivalent, in turn used by subunit C to produce acetyl phosphate. Only subunit B distinguishes this enzyme from EC 1.21.4.3 (sarcosine reductase) and EC 1.21.4.4 (betaine reductase).

Orthologs
- glycine/sarcosine/betaine reductase complex component A (grdA, K10670)
- glycine reductase complex component B subunit gamma (grdB, K10672)
- glycine/sarcosine/betaine reductase complex component C subunit alpha (grdD, K21576)
- glycine/sarcosine/betaine reductase complex component C subunit beta (grdC, K21577)
- glycine reductase complex component B subunit alpha and beta (grdE, K10671)

History
- EC 1.21.4.2 created 2003

References
- Wagner M et al. Substrate-specific selenoprotein B of glycine reductase from Eubacterium acidaminophilum. Biochemical and molecular analysis. Eur J Biochem 260:38-49 (1999) PMID:10091582
- Bednarski B et al. In vitro processing of the proproteins GrdE of protein B of glycine reductase and PrdA of D-proline reductase from Clostridium sticklandii: formation of a pyruvoyl group from a cysteine residue. Eur J Biochem 268:3538-44 (2001) PMID:11422384
